Subunit: ARL1
Organism: Homo sapiens

Complexes listed under this subunit:
ARL1 x4, GOLGA4 x4 [PDB; PDB:1upt]
ARL1 x2, ARFIP2 x2 [PDB; PDB:4dcn]
ARL1, ARFGEF1 [PDB; PDB:5j5c, PDB:5ee5]